Candidate Homo sapiens genes, from OCR of the figure and alias matching: FLT1, VEGFA, APC, FLT4, TREH, KDR

Caption: Tumour cells can secrete vascular endothelial growth factor-A (VEGF-A), which, when it binds to the VEGF receptor (VEGFR), can signal to halt antigen–presenting-cell (APC) maturation. Both bevacizumab — a monoclonal antibody against VEGF-A — and sunitinib — a small-molecule tyrosine kinase inhibitor — can block signalling through this pathway and, therefore, promote maturation of APCs. Both regulatory T (Treg) cells and myeloid-derived suppressor cells (MDSCs) inhibit immune activation. VEGF-blockade with sunitinib or sorafenib can inhibit Treg cell function and treatment with sunitinib or axitinib has been found to inhibit function of MDSCs in preclinical and clinical models.
Paper: Checkpoint inhibitors and other novel immunotherapies for advanced renal cell carcinoma. Maria I. Carlo, et al. Nat Rev Urol. ;13(7):420-431. PMC5532875, F3
Pathway figure: Checkpoint inhibitors and other novel immunotherapies for advanced renal cell carcinoma
